MNXR177948: 1-deoxypentalenate monooxygenase

Reaction: pentalenate (MNXM1108026) + NADP(+) (MNXM5) + H2O (WATER) = H(+) (MNXM1) + O2 (MNXM735438) + NADPH (MNXM738702) + 1-deoxypentalenate (MNXM7995)
Mass and charge balanced.
Compounds:
- pentalenate (MNXM1108026; metacycM:CPDMETA-13643), C15H21O3, charge -1, SMILES C[C@@H]1CC[C@H]2C(C(=O)[O-])=CC3[C@@H](O)C(C)(C)C[C@]312
- NADP(+) (MNXM5; chebi:58349), C21H25N7O17P3, charge -3, SMILES NC(=O)C1=CC=C[N+]([C@@H]2O[C@H](COP(=O)([O-])OP(=O)([O-])OC[C@H]3O[C@@H](N4C=NC5=C4N=CN=C5N)[C@H](OP(=O)([O-])[O-])[C@@H]3O)[C@@H](O)[C@H]2O)=C1
- H2O (WATER; mnx:WATER), H2O, charge 0, SMILES [H]O[H]
- H(+) (MNXM1; mnx:PROTON), H, charge 1, SMILES [H+]
- O2 (MNXM735438; chebi:15379), O2, charge 0, SMILES O=O
- NADPH (MNXM738702; chebi:57783), C21H26N7O17P3, charge -4, SMILES NC(=O)C1=CN([C@@H]2O[C@H](COP(=O)([O-])OP(=O)([O-])OC[C@H]3O[C@@H](N4C=NC5=C4N=CN=C5N)[C@H](OP(=O)([O-])[O-])[C@@H]3O)[C@@H](O)[C@H]2O)C=CC1
- 1-deoxypentalenate (MNXM7995; chebi:68650), C15H21O2, charge -1, SMILES C[C@@H]1CC[C@H]2C(C(=O)[O-])=C[C@@H]3CC(C)(C)C[C@@]132
EC numbers: 1.14.13.-

The same reaction in each source database:
- ModelSEED rxn27008 (1-deoxypentalenate monooxygenase; RXNMETA-12666.c): NADPH + O2 + H+ + 1-deoxypentalenate = H2O + NADP + pentalenate
